Surviving at a distance: organ specific metastasis
Surviving at a distance: organ specific metastasis. Anna C. Obenauf, et al. Trends Cancer. 2015 Sep 1;1(1):76-91. PMC4673677, F3

The lung capillaries are lined with a basement membrane and mediators of cancer cell extravasation in the lung have been identified (e.g. SPARC, ANGPTL4, COX2, MMP2). The expression of ID proteins in breast cancer cells induces mesenchymal-epithelial transition (MET) at the metastatic site and supports in breast cancer cells in bypassing senescence. The cancer cell-and myofibroblast-derived extracellular matrix proteins periostin (POSTN) and tenascin C (TNC) stimulate cancer cell survival by enhancing Wnt access to their receptors (periostin) or by amplifying Wnt and Notch signaling (TNC). Cancer cells express high levels of vascular cell adhesion molecule 1 (VCAM1), which tethers macrophages to cancer cells and triggers activation of the cell survival AKT pathway in cancer cells. Cancer cells overcome dormancy signals (BMPs) from lung resident cells by overexpressing Coco, which increases formation of macrometastasis.

Candidate Homo sapiens genes, from OCR of the figure and alias matching: SPARC, ANGPTL4, MT-CO2, MMP2, IGFBP4, VCAM1
